Menaquinone biosynthesis in Francisella tularensis subsp. tularensis (strain WY96-3418)

Class: Quinol/quinone metabolism

Sub-pathway: menaquinol from 1,4-dihydroxy-2-naphthoate
Step 2 of 2: Ubiquinone/menaquinone biosynthesis C-methyltransferase UbiE, gene ubiE (FTW_0751), UniProt A4IXH9, EC 2.1.1.163, 2.1.1.201
  a 2-demethylmenaquinol + S-adenosyl-L-methionine = a menaquinol + S-adenosyl-L-homocysteine + H(+) [RHEA:42640]
  a 2-methoxy-6-(all-trans-polyprenyl)benzene-1,4-diol + S-adenosyl-L-methionine = a 5-methoxy-2-methyl-3-(all-trans-polyprenyl)benzene-1,4-diol + S-adenosyl-L-homocysteine + H(+) [RHEA:28286]
  Evidence for the pathway: by sequence model
